Effect of orally administered foreign plasmid pDNA3 on proteasome degradation pathway
Molecular mechanism of immune response induced by foreign plasmid DNA after oral administration in mice. Jian-Wen Liu, et al. World J Gastroenterol. 2007 Jul 28;13(28):3847-3854. PMC4611218, F2

Effect of orally administered foreign plasmid pDNA3 on proteasome degradation pathway. Genes which were up-regulated in response to plasmid pcDNA3 are listed in red (SLR > 1) and yellow (0 < SLR < 1), and genes which were down-regulated are listed in blue (SLR < -1) and green (-1 < SLR < 0). Pathway is defined by GenMAPP (http://www.GenMAPP.org).

Possible Homo sapiens genes, matched automatically to the figure's text: UBE2A, UBE2B, UBE2N, UBE2R2, UBE2D2, UBE2H, UBE2E1, UBE2E3, IFNG, RPN1, RPN2, SET
